Pathway figure: FcER1: A Novel Molecule Implicated in the Progression of Human Diabetic Kidney Disease
Paper: FcER1: A Novel Molecule Implicated in the Progression of Human Diabetic Kidney Disease. Swastika Sur, et al. Front Immunol. 2021;12:769972. PMC8672419, F4
Automatic matches of the figure's words to Homo sapiens gene names (unchecked): TEC, BTK, SHE
Automatic matches of the figure's words to Mus musculus gene names (unchecked): fc, Tec, Ng, Btk, She, Apk

Caption: Pathway analysis of the overlapped gene expression that is common in cohorts 1 and 2. (A) Table with the top significant canonical pathways in the 28 genes were found to be significant for DKD and overlapping between both datasets. (B) FcER1 signaling was identified as the center node of the significantly enriched canonical pathway connecting most of the identified significant genes including Tec Kinase, NF-B, IL-10, and T Helper cell differentiation pathways. Nodes outside the gene-set with known interactions are displayed in pink. (C) It is the known signaling pathway of FcER1, where the proteins including FcER1, TNF, SLP, and Ras are also present in the common 28 genes list.
